Curated model of A. baumannii ATCC 19606 (BioModels MODEL2406250008): Streptomycin biosynthesis; rn00562 Inositol phosphate metabolism; rn01100 Metabolic pathways; rn01110 Biosynthesis of secondary metabolites
Organism: Acinetobacter baumannii ATCC 19606 = CIP 70.34 = JCM 6841
1 reaction and 1 gene.

1. 1D-myo-inositol 3-phosphate phosphohydrolase, EC 3.1.3.25
   H2O + 1D-myo-Inositol 3-phosphate <-> Orthophosphate + myo-Inositol  (cytoplasm)
   Genes: PROKKA_01537